9 reactions in ModelSEED biochemistry, ordered through shared intermediates.

1. hydrogen-carbonate:L-glutamine amido-ligase (ADP-forming, carbamate-phosphorylating) (rxn00414): H2O + 2 ATP + L-Glutamine + H2CO3 <=> 2 ADP + Phosphate + L-Glutamate + 2 H+ + Carbamoylphosphate. EC 6.3.5.5; dG'0 -4.0 +/- 2.0 kcal/mol (dGPredictor)
2. acetyl-CoA:L-glutamate N-acetyltransferase (rxn00192): Acetyl-CoA + L-Glutamate <=> CoA + H+ + N-Acetyl-L-glutamate. EC 2.3.1.1; dG'0 -7.5 +/- 1.7 kcal/mol (dGPredictor)
3. ATP:N-acetyl-L-glutamate 5-phosphotransferase (rxn01917): ATP + N-Acetyl-L-glutamate <=> ADP + n-acetylglutamyl-phosphate. EC 2.7.2.8; dG'0 7.6 +/- 0.8 kcal/mol (eQuilibrator)
4. N-acetyl-L-glutamate-5-semialdehyde:NADP+ 5-oxidoreductase (phosphrylating) (rxn02465): NADP + Phosphate + 2-Acetamido-5-oxopentanoate <=> NADPH + H+ + n-acetylglutamyl-phosphate. EC 1.2.1.38; dG'0 2.7 +/- 0.4 kcal/mol (eQuilibrator)
5. N2-Acetyl-L-ornithine:2-oxoglutarate aminotransferase (rxn01637): 2-Oxoglutarate + N-Acetylornithine <=> L-Glutamate + 2-Acetamido-5-oxopentanoate. EC 2.6.1.11
6. N2-Acetyl-L-ornithine:L-glutamate N-acetyltransferase (rxn01636): L-Glutamate + N-Acetylornithine <=> Ornithine + N-Acetyl-L-glutamate. EC 2.3.1.35; dG'0 0.5 +/- 0.0 kcal/mol (openTECR)
7. Carbamoyl-phosphate:L-ornithine carbamoyltransferase (rxn01019): Ornithine + Carbamoylphosphate <=> Phosphate + H+ + Citrulline. EC 2.1.3.3; dG'0 -7.1 +/- 0.0 kcal/mol (openTECR)
8. L-Citrulline:L-aspartate ligase (AMP-forming) (rxn01434): ATP + L-Aspartate + Citrulline <=> PPi + AMP + H+ + L-Argininosuccinate. EC 6.3.4.5; dG'0 -1.4 +/- 1.8 kcal/mol (openTECR)
9. 2-(Nomega-L-arginino)succinate arginine-lyase (fumarate-forming) (rxn00802): L-Argininosuccinate <=> L-Arginine + Fumarate. EC 4.3.2.1; dG'0 2.8 +/- 0.0 kcal/mol (openTECR)

Name of this MetaCyc pathway: L-arginine biosynthesis II (acetyl cycle)
Classes: L-arginine Biosynthesis; Proteinogenic Amino Acid Biosynthesis; Amino Acid Biosynthesis